EC 3.4.11.1: leucyl aminopeptidase (BRENDA) (part 15 of 19)
Reaction: release of an N-terminal amino acid, Xaa-/-Yaa-, in which Xaa is preferably Leu, but may be other amino acids including Pro although not Arg or Lys, and Yaa may be Pro. Amino acid amides and methyl esters are also readily hydrolysed, but rates on arylamides are exceedingly low

Subunits (continued):
- monomer (1 * 67000-69000, SDS-PAGE with or without 1% Triton X-100); Pediculus humanus corporis [Ochanda 2000]
- monomer (1 * 96000, gel filtration); Pagrus major [Wu 2008]
- monomer (1 * 98000, SDS-PAGE, gel filtration); Eisenia fetida [Chen 2011]
- multimer; Hordeum vulgare [Walling 2004]
- octamer (8 * 43200, octamer/dimer mixture at the ratio 2:1, SDS-PAGE); Desulfurococcus amylolyticus [Slutskaya 2012]
- oligomer; Helicobacter pylori [Modak 2013]
- oligomer (x * 54868, free enzyme, sequence calculation, up to 6 subunits form the oligomer, oligomeric form is required for activity); Solanum lycopersicum [Gu 2000]
- oligomer (x * 85000, recombinant GST-tagged enzyme, SDS-PAGE, x * 60000, native enzyme, SDS-PAGE); Toxoplasma gondii [Jia 2010]
- tetramer (4 * 38400, SDS-PAGE); Lactobacillus acidophilus [Machuga 1984]

Molecular weight:
- 100000 Da (above, gel filtration); Morimus funereus [Bozic 2003]
- 100000 Da (gel filtration); Lingulodinium polyedra, Eisenia fetida [Sankievicz 1999, Chen 2011]
- 100000 Da (the molecular mass of PLAP is about 100000 Da after treatment with glycosidases); Homo sapiens [Kawai 2009]
- 106000 Da (1 * 106000, recombinant enzyme, SDS-PAGE); Homo sapiens [Hattori 2000]
- 110000 Da (1 * 110000, SDS-PAGE); Homo sapiens [Kumagai 1991]
- 115000 Da (x * 115000, ERAP1, SDS-PAGE); Homo sapiens [Fruci 2006]
- 115000 Da (x * 115000, ERAP2, SDS-PAGE); Homo sapiens [Fruci 2006]
- 120000 Da (gel filtration); Homo sapiens [Kumagai 1991]
- 120000 Da (recombinant enzyme from CHO cells, gel filtration); Homo sapiens [Hattori 2000]
- 130000 Da (aminopeptidase IV, gel filtration); Aspergillus oryzae [Nakadai 1977]
- 130000-140000 Da (the molecular mass of PLAP is about 130000-140000 Da before treatment with glycosidases); Homo sapiens [Kawai 2009]
- 14000 Da (2 * 14000, SDS-PAGE); Schistosoma mansoni [Xu 1990]
- 156000 Da (gel filtration); Lactobacillus acidophilus [Machuga 1984]
- 260000 Da (gel filtration); Helicobacter pylori [Modak 2013]
- 26500 Da (aminopeptidase I, gel filtration); Aspergillus oryzae [Nakadai 1973a]
- 268000-270000 Da (gel filtration); Sus scrofa [Ledeme 1981]
- 268000-270000 Da (gel filtraton); Homo sapiens [Lauffart 1988, Gibson 1991]
- 270000 Da (gel filtration); Salmonella enterica [Mathew 2000]
- 27500 Da (gel filtration, SDS-PAGE); Streptomyces rimosus [Vitale 1986]
- 28000 Da (SDS-PAGE, AP 28); Pseudomonas aeruginosa [Cahan 2001]
- 29500 Da (calculation from sedimentation and diffusion constants); Vibrio proteolyticus [Prescott 1976]
- 31880 Da (mass spectroscopy); Vibrio proteolyticus [Hernandez-Moreno 2015]
- 320000 Da (gel filtration); Bos taurus, Schizosaccharomyces pombe, Plasmodium falciparum, Trypanosoma cruzi [Cappiello 2004, Herrera-Camacho 2007, Stack 2007, Cadavid-Restrepo 2011]
- 320000 Da (zymogram and immunoblot analysis); Arabidopsis thaliana [Bartling 1994]
- 320000-360000 Da; Phaseolus vulgaris, Hordeum vulgare, Spinacia oleracea, Solanum tuberosum, Arabidopsis thaliana, Solanum lycopersicum, Brassica sp. [Walling 2004]
- 321000 Da (gel filtration); Setaria cervi [Pokharel 2008]
- 326000-360000 Da; Bos taurus [Hanson 1976, Mikkonen 1992]
- 326000-360000 Da (SDS-PAGE after cross-linkage with dimethylsuberimidate); Sus scrofa [Oettgen 1985]
- 326000-360000 Da (calculation from sedimentation and diffusion constants); Bos taurus [Kretschmer 1965]
- 326000-360000 Da (gel filtation); Phaseolus vulgaris [Mikkonen 1992]
- 326000-360000 Da (gel filtration); Gallus gallus, Schistosoma mansoni [Ichishima 1989, Xu 1990]
- 326000-360000 Da (non-denaturing PAGE, gel filtration); Homo sapiens [Kohno 1986]
- 326000-360000 Da (primary structure); Bos taurus [Van Loon-Klaassen 1980]
- 33000 Da (x * 33000, SDS-PAGE, mature enzyme has the first 79 N-terminal amino acid residues removed (N-terminal sequencing)); Aspergillus oryzae [Matsushita-Morita 2011]
- 330000 Da (analytical ultracentrifugation); Trypanosoma cruzi [Cadavid-Restrepo 2011]
- 360000 Da (gel filtration); Leishmania amazonensis [Morty 2002]
- 38400 Da (4 * 38400, SDS-PAGE); Lactobacillus acidophilus [Machuga 1984]
- 40000 Da (SDS-PAGE); Thermotoga maritima [Ratnayake 2003]
- 400000 Da (FPLC); Acinetobacter calcoaceticus [Fricke 1993]
- 400000 Da (gel filtration); Pseudomonas aeruginosa, Morimus funereus [Fricke 1993, Bozic 2008]
- 43200 Da (2 * 43200, octamer/dimer mixture at the ratio 2:1, SDS-PAGE); Desulfurococcus amylolyticus [Slutskaya 2012]
- 43200 Da (8 * 43200, octamer/dimer mixture at the ratio 2:1, SDS-PAGE); Desulfurococcus amylolyticus [Slutskaya 2012]
- 475000 Da (gel filtration); Pyrococcus horikoshii [Dura 2005]
- 48000 Da (2 * 48000, SDS-PAGE); Solanum tuberosum [Vujcic 2010]
- 48000 Da (2 * 48000, SDS-PAGE, gel filtration, non-covalently linked); Brevibacterium linens [Foissy 1978]
- 500000 Da (native PAGE, rMHJ_0461 forms multimers between 500 kDa-800 kDa); Mycoplasma hyopneumoniae [Jarocki 2015]
- 500000 Da (recombinant enzyme, native PAGE); Toxoplasma gondii [Jia 2010]
- 51000 Da (gel filtration); Streptomyces hygroscopicus [Karadzic 2002]
- 51400 Da (calculated from cDNA); Mycoplasma hyopneumoniae [Jarocki 2015]
- 52700 Da (calculated from cDNA); Burkholderia pseudomallei [Liew 2013]
- 52874 Da (6 * 53700, SDS-PAGE, 6 * 52874, mass spectrometry); Bos taurus [Cappiello 2004]
- 52874 Da (x * 52874, mass spectrometry); Bos taurus [Cappiello 2004]
- 53000 Da (SDS-PAGE); Helicobacter pylori [Modak 2013]
- 53500 Da (x * 53500, SDS-PAGE); Escherichia coli [Gu 2000]
- 53700 Da (6 * 53700, SDS-PAGE, 6 * 52874, mass spectrometry); Bos taurus [Cappiello 2004]
- 54000 Da (6 * 54000, SDS-PAGE); Sus scrofa, Arabidopsis thaliana, Setaria cervi, Schizosaccharomyces pombe [Oettgen 1985, Bartling 1994, Pokharel 2008, Herrera-Camacho 2007]
- 54000 Da (SDS-PAGE); Geobacillus kaustophilus [Chi 2008]
- 54000 Da (x * 54000, SDS-PAGE); Aquifex aeolicus, Sus scrofa [Khan 2000, Gu 2000]
- 54300 Da (? * 54300, SDS-PAGE); Lactococcus lactis subsp. lactis [Ye 2011]
- 54620 Da (calculated from amino acid sequence); Vibrio cholerae [Lutfullah 2009]
- 54868 Da (x * 54868, free enzyme, sequence calculation, up to 6 subunits form the oligomer, oligomeric form is required for activity); Solanum lycopersicum [Gu 2000]
- 55000 Da (2 * 55000, SDS-PAGE); Lingulodinium polyedra [Sankievicz 1999]
- 55000 Da (6 * 55000, SDS-PAGE, calculated: 55891 Da); Trypanosoma cruzi [Cadavid-Restrepo 2011]
- 55000 Da (6 * 55000, wild-type); Solanum lycopersicum [Gu 2002]
- 55000 Da (6 * 55000, wound-induced LAP-A); Solanum lycopersicum [Walling 2004]
- 55000 Da (x * 55000, LAP-A); Solanum tuberosum [Walling 2004]
- 56000 Da (SDS-PAGE, AP 56); Pseudomonas aeruginosa [Cahan 2001]
- 56000 Da (aminopetidase III, gel filtration); Aspergillus oryzae [Nakadai 1973c]
- 56400 Da (calculated from cDNA); Fasciola gigantica [Changklungmoa 2012]
- 56401 Da (6 * 56401, calculated, His-tagged-thioredoxin fusion protein: 67000Da (SDS-PAGE)); Fasciola hepatica [Maggioli 2011]
- 56420 Da (x * 56420, calculated from sequence); Haemaphysalis longicornis [Hatta 2006]
- 56500 Da (SDS-PAGE); Fasciola gigantica [Changklungmoa 2013]
- 57000 Da (1 * 57000, isozymes LAP1, LAP2, and LAP3); Hordeum vulgare [Ogiwara 2005]
- 57000 Da (gel filtration); Bacillus sp. (in: Bacteria) [Lee 1998]
- 57000 Da (x * 57000, native enzyme, SDS-PAGE, x * 85000, recombinant GST-tagged enzyme, SDS-PAGE); Babesia gibsoni [Jia 2009]
- 57500 Da (x * 57500, recombinant enzyme, SDS-PAGE); Schistosoma mansoni [McCarthy 2004]
- 58000 Da (1 * 58000 + 1 * 60000, SDS-PAGE); Phaseolus vulgaris [Mikkonen 1992]
- 58000 Da (1 * 58000, SDS-PAGE); Bacillus sp. (in: Bacteria) [Lee 1998]
- 58000 Da (SDS-PAGE); Paragonimus westermani [Song 2008]
- 58000 Da (x * 58000 + x * 66000); Phaseolus vulgaris [Walling 2004]
- 58000 Da (x * 58000, SDS-PAGE); Cryptosporidium parvum [Kang 2011]
- 59800 Da (SDS-PAGE); Clonorchis sinensis [Deng 2012]
- 60000 Da (1 * 58000 + 1 * 60000, SDS-PAGE); Phaseolus vulgaris [Mikkonen 1992]
- 60000 Da (6 * 60000, SDS-PAGE); Plasmodium falciparum [Stack 2007]
- 60000 Da (x * 60000, SDS-PAGE); Arabidopsis thaliana [Waditee-Sirisattha 2011]
- 60000 Da (x * 85000, recombinant GST-tagged enzyme, SDS-PAGE, x * 60000, native enzyme, SDS-PAGE); Toxoplasma gondii [Jia 2010]
- 61000 Da (aminopeptidase II, gel filtration); Aspergillus oryzae [Nakadai 1973b]
- 62337 Da (6 * 62337, recombinant His-tagged enzyme, amino acid sequence calculation); Leishmania donovani [Morty 2002]
- 62424 Da (6 * 62424, recombinant His-tagged enzyme, amino acid sequence calculation); Leishmania amazonensis [Morty 2002]
- 62569 Da (6 * 62569, recombinant His-tagged enzyme, amino acid sequence calculation); Leishmania major [Morty 2002]
- 65000 Da (x * 65000, recombinant enzyme, SDS-PAGE, x * 67831, sequence calculation); Plasmodium falciparum [Gardiner 2006]
- 66000 Da (x * 58000 + x * 66000); Phaseolus vulgaris [Walling 2004]
- 67000 Da (1 * 67000, SDS-PAGE); Streptomyces hygroscopicus [Karadzic 2002]
- 67000 Da (6 * 67000, SDS-PAGE); Morimus funereus [Bozic 2008]
- 67800 Da (x * 67800, recombinant enzyme, SDS-PAGE); Plasmodium vivax [Lee 2010]
- 67831 Da (x * 65000, recombinant enzyme, SDS-PAGE, x * 67831, sequence calculation); Plasmodium falciparum [Gardiner 2006]
- 69000 Da (native PAGE); Pediculus humanus corporis [Ochanda 2000]
- 72000 Da (native PAGE); Encephalitozoon hellem [Millership 2002]
- 74000 Da (native PAGE); Encephalitozoon cuniculi [Millership 2002]
- 78000 Da (x * 78000, SDS-PAGE); Cannabis sativa [Arima 2000]
- 85000 Da (x * 57000, native enzyme, SDS-PAGE, x * 85000, recombinant GST-tagged enzyme, SDS-PAGE); Babesia gibsoni [Jia 2009]
- 85000 Da (x * 85000, recombinant GST-tagged enzyme, SDS-PAGE, x * 60000, native enzyme, SDS-PAGE); Toxoplasma gondii [Jia 2010]
- 90000 Da (gel filtration); Solanum tuberosum [Vujcic 2010]
- 95000 Da (thin layer chromatography); Brevibacterium linens [Foissy 1978]
- 96000 Da (approximately 96000 Da, SDS-PAGE and gel filtration); Pagrus major [Wu 2008]
- 98000 Da (1 * 98000, SDS-PAGE, gel filtration); Eisenia fetida [Chen 2011]

pH optimum:
- modeling of pH-dependency; Bos taurus [Cappiello 2004]
- 10; Sus scrofa [Ledeme 1981]
- 10.5; Homo sapiens [Kohno 1986]
- 10.5 (bovine lens); Bos taurus [Hanson 1967]
- 4.8 (assay at); Sparus aurata [Dopido 2004]
- 5 (substrate alpha-Glu-Tyr-Glu); Aspergillus oryzae [Nakadai 1973b, Nakadai 1973c]
- 5.5 (substrate Met-Glu); Aspergillus oryzae [Nakadai 1973b, Nakadai 1973c]
- 6 (when pH decreases down to 6.0 using phosphate buffer, the specific activity of rLAP augments to 31 U/mg after 72 h incubation); Vibrio proteolyticus [Hernandez-Moreno 2015]
- 6-7; Lactobacillus acidophilus [Machuga 1984]
- 6.5; Gallus gallus [Ichishima 1989]
- 6.9-8.3 (assay at); Bos taurus [Cappiello 2004]
- 7; Lingulodinium polyedra, Schistosoma mansoni, Lactococcus lactis subsp. lactis, Homo sapiens, Eisenia fetida [Sankievicz 1999, Xu 1990, Ye 2011, Georgiadou 2010, Chen 2011]
- 7 (about); Cannabis sativa [Arima 2000]
- 7 (assay at); Telchin licus licus [Valencia 2014]
- 7 (isozymes LAP1 and LAP2); Hordeum vulgare [Ogiwara 2005]
- 7 (native enzyme); Trypanosoma cruzi [Cadavid-Restrepo 2011]
- 7 (substrate Leu-Gly-Gly); Aspergillus oryzae [Nakadai 1977]
- 7-8 (porcine kidney); Sus scrofa [Hanson 1967]
- 7-9; Morimus funereus [Bozic 2003]
- 7.2; Gadus morhua [Kvale 2007]
- 7.2 (assay at); Pseudoalteromonas telluritireducens [Zhang 2018a]
- 7.4 (assay at); Bos taurus, Crassostrea gigas, Homo sapiens, Danio rerio, Drosophila melanogaster, Rattus norvegicus [Cappiello 2004, Donald 2003, Park 2014, Wu 2019, Laurinyecz 2019, Shevchenko 2016]
- 7.5; Homo sapiens, Morimus funereus, Pagrus major, Thermotoga maritima [Hattori 2000, Bozic 2008, Wu 2008, Ratnayake 2003]
- 7.5 (PIPES buffer); Pyrococcus horikoshii [Dura 2005]
- 7.5 (assay at); Homo sapiens, Clonorchis sinensis [Fruci 2006, Deng 2012]
- 7.5 (tri-peptidase activity assay); Homo sapiens [Tholander 2007]
- 7.8 (assay at); Escherichia coli [Nguyen Le Minh 2016]
- 7.8-9; Sus scrofa [Himmelhoch 1970]
- 8; Aspergillus oryzae, Homo sapiens, Streptomyces hygroscopicus, Haemaphysalis longicornis, Paragonimus westermani, Sus scrofa, Babesia gibsoni, Fasciola gigantica, Schistosoma mansoni [Nakadai 1973b, Kumagai 1991, Karadzic 2002, Hatta 2006, Song 2008, Huang 2009, Jia 2009, Changklungmoa 2012, Maggioli 2018]
- 8 (assay at); Leishmania donovani, Leishmania major, Plasmodium falciparum, Sus scrofa, Toxoplasma gondii, Solanum lycopersicum, Clonorchis sinensis, Acanthamoeba castellanii [Morty 2002, Maric 2009, Laslo 2009, Jia 2010, Scranton 2012, Kang 2012, Lee 2015]
- 8 (assay tricine buffer: activity remains below 2.5 U/mg); Vibrio proteolyticus [Hernandez-Moreno 2015]
- 8 (at 50°C); Aspergillus oryzae [Nampoothiri 2005]
- 8 (isozyme LAP3); Hordeum vulgare [Ogiwara 2005]
- 8 (recombinant enzyme); Trypanosoma cruzi, Aspergillus sojae [Cadavid-Restrepo 2011, Huang 2015]
- 8 (substrate Leu-Gly-Gly); Aspergillus oryzae [Nakadai 1973a, Nakadai 1973c]
- 8-10; Pseudomonas putida [Van den Tweel 1993]
- 8-8.2 (substrate L-Leu-2-naphthylamide); Streptomyces rimosus [Vitale 1986]
- 8-8.5; Vibrio proteolyticus, Aquifex aeolicus [Prescott 1976, Khan 2000]
- 8-9; Thunnus orientalis [Parra 2007]
- 8.1; Hippoglossus hippoglossus [Kvale 2007]
- 8.2-8.55 (substrate L-Leu-4-nitroanilide); Streptomyces rimosus [Vitale 1986]
- 8.25; Schistosoma mansoni, Schistosoma japonicum [McCarthy 2004]
- 8.3; Pseudomonas aeruginosa [Zhao 2018]
- 8.4 (assay at); Sus scrofa [Grembecka 2003]
- 8.5; Leishmania amazonensis, Schizosaccharomyces pombe, Plasmodium falciparum, Aspergillus oryzae [Morty 2002, Herrera-Camacho 2007, Stack 2007, Matsushita-Morita 2011]
- 8.5 (AP 28); Pseudomonas aeruginosa [Cahan 2001]
- 8.5 (broad pH optimal range: pH 7.5-9.5); Cryptosporidium parvum [Kang 2011]
- 8.5 (recombinant enzyme); Plasmodium vivax, Bacillus subtilis [Lee 2010, Xi 2015]
- 8.5 (substrate L-Leu-2-naphthylamide); Aspergillus oryzae [Nakadai 1973a]
- 8.5-10; Rattus norvegicus, Sus scrofa, Bos taurus, Oryctolagus cuniculus, Proteus vulgaris, Brassica sp., trout [Appel 1974]
- 8.5-9 (at 50°C); Aspergillus sojae [Nampoothiri 2005]

References:
[Appel 1974] Appel, W. Aminopeptidasen und Aminosaeurearylamidasen (1974), Methods Enzym. Anal. , 3rd Ed. (Bergmeyer, H. U. , ed. ), 1, 987-1015.
[Prescott 1976] Prescott, J.M.; Wilkes, S.H. Aeromonas aminopeptidase (1976), Methods Enzymol., 45, 530-543.
[Ichishima 1989] Ichishima, E.; Yamagata, Y.; Chiba, H.; Sawaguchi, K.; Tanaka, T. Soluble and bound forms of aminopeptidase in hen's egg yolk (1989), Agric. Biol. Chem., 53, 1867-1872.
[Lauffart 1988] Lauffart, B.; McDermott, J.; Gibson, A.; Mantle, D. Purification and characterization of leucine aminopeptidase from human cerebral cortex (1988), Biochem. Soc. Trans., 16, 850-851.
[Kohno 1986] Kohno, H.; Kanda, S.; Kanno, T. Immunoaffininty purification and characterization of leucine aminopeptidase from human liver (1986), J. Biol. Chem., 61, 10744-10748.
[Vitale 1986] Vitale, L.; Renko, M.; Lenarcic, B.; Turk, V.; Pokorny, M. Streptomyces rimosus extracellular proteases (1986), Appl. Microbiol. Biotechnol., 23, 449-455.
[Oettgen 1985] Oettgen, H.C.; Taylor, A. Purification, preliminary characterization, and immunological comparison of hog lens leucine aminopeptidase (EC 3.4.11.1) with hog kidney and beef lens aminopeptidase (1985), Anal. Biochem., 146, 238-245.
[Machuga 1984] Machuga, E.J.; Ives, D.H. Isolation and characterization of an aminopeptidase from Lactobacillus acidophilus (1984), Biochim. Biophys. Acta, 789, 26-36.
[Ledeme 1981] Ledeme, N.; Hennon, G.; Vincent-Fiquet, O.; Plaquet, R. Purification and enzymatic properties of an L-leucine aminopeptidase from swine liver (1981), Biochim. Biophys. Acta, 660, 262-270.
[Van Loon-Klaassen 1980] Van Loon-Klaassen, L.A.H.; Cuypers, H.T.; van Westreenen, H.; de Jong, W.W.; Bloemendal, H. The primary stucture of bovine lens leucine aminopeptidase (1980), Biochem. Biophys. Res. Commun., 95, 334-341.
[Foissy 1978] Foissy, H. Some properties of aminopeptidase from Brevibacterium linens (1978), FEMS Microbiol. Lett., 3, 207-210.
[Nakadai 1973a] Nakadai, T.; Nasuno, S.; Iguchi, N. Purification and properties of leucine aminopeptidase I from Aspergillus oryzae (1973), Agric. Biol. Chem., 37, 757-765.
[Nakadai 1973b] Nakadai, T.; Nasuno, S.; Iguchi, N. Purification and properties of leucine aminopeptidase II from Aspergillus oryzae (1973), Agric. Biol. Chem., 37, 767-774.
[Nakadai 1973c] Nakadai, T.; Nasuno, S.; Iguchi, N. Purification and properties of aminopeptidase III from Aspergillus oryzae (1973), Agric. Biol. Chem., 37, 775-782.
[Nakadai 1977] Nakadai, S.; Nasuno, S. Purification and properties of leucine aminopeptidase IV from Aspergillus oryzae (1977), Agric. Biol. Chem., 41, 1657-1666.
[Hanson 1976] Hanson, H.; Frohne, M. Crystalline leucine aminopeptidase from lens (1976), Methods Enzymol., 45, 504-521.
[Mikkonen 1992] Mikkonen, A. Purification and characterization of leucine aminopeptidase from kidney bean cotyledons (1992), Physiol. Plant., 84, 393-398.
[Himmelhoch 1970] Himmelhoch, S.R. Leucine aminopeptidase from swine kidney (1970), Methods Enzymol., 19, 508-513.
[Hanson 1967] Hanson, H.; Glaesser, D.; Ludewig, M.; Mannfeldt, H.G.; John, M.; Nesvadba, H. Struktur- und Wirkungsidentitaet der Leucinaminopeptidase aus Schweinenieren und Rinderaugenlinsen und Vergleich mit der Partikelaminopeptidase aus Schweinenieren (1967), Hoppe-Seyler's Z. Physiol. Chem., 348, 689-704.
[Kretschmer 1965] Kretschmer, K.; Hanson, H. Kristallisierte Leucinaminopeptidase aus Rinderaugenlinsen (1965), Hoppe-Seyler's Z. Physiol. Chem., 340, 126-137.
[Bartling 1994] Bartling, D.; Nosek, J. Molecular and immunological characterization of leucine aminopeptidase in Arabidopsis thaliana: A new antibody suggests a semi-constitutive regulation of aphylogenetically old enzyme (1994), Plant Sci., 9, 199-209.
[Sankievicz 1999] Sankievicz, D.; Colepicolo, P. A new member of the leucyl aminopeptidase family purified and identified from a marine unicellular algae (1999), Biochem. Biophys. Res. Commun., 262, 557-561.
[Kumagai 1991] Kumagai, Y.; Watanabe, Y.; Fujimoto, Y. Purification and characterization of leucine-specific aminopeptidase from the soluble fraction of human placenta (1991), Biochem. Med. Metab. Biol., 46, 110-118.
[Xu 1990] Xu, Y.Z.; Shawar, S.M.; Dresden, M.H. Schistosoma mansoni: Purification and characterization of a membrane-associated leucine aminopeptidase (1990), Exp. Parasitol., 70, 124-133.
[Lee 1998] Lee, G.D.; Chun, S.S.; Kho, Y.H.; Chun, H.K. Purification and properties of an extracellular leucine aminopeptidase from the Bacillus sp. N2 (1998), J. Appl. Microbiol., 84, 561-566.
[Gibson 1991] Gibson, A.M.; Biggins, J.A.; Lauffart, B.; Mantle, D.; McDermott, J.R. Human brain leucyl aminopeptidase: Isolation, characterization and specificity against some neuropeptide (1991), Neuropeptides, 19, 163-168.
[Mathew 2000] Mathew, Z.; Knox, T.M.; Miller, C.G. Salmonella enterica serovar Typhimurium peptidase B is a leucyl aminopeptidase with specificity for acidic amino acids (2000), J. Bacteriol., 182, 3383-3393.
[Cappiello 2004] Cappiello, M.; Lazzarotti, A.; Buono, F.; Scaloni, A.; D'ambrosio, C.; Amodeo, P.; Mendez, B.L.; Pelosi, P.; Del Corso, A.; Mura, U. New role for leucyl aminopeptidase in glutathione turnover (2004), Biochem. J., 378, 35-44.
[Bozic 2003] Bozic, N.; Vuicic, Z.; Nenadovic, V.; Ivanovic, J. Partial purification and characterization of midgut leucyl aminopeptidase of Morimus funereus (coleoptera: cerambycidae) larvae (2003), Comp. Biochem. Physiol. B, 134, 231-241.
[Donald 2003] Donald, K.M.; Day, A.J.; Smerdon, G.R.; Cross, L.J.; Hawkins, A.J.S. Quantification of gene transcription and enzyme activity for functionally important proteolytic enzymes during early development in the Pacific oyster Crassostrea gigas (2003), Comp. Biochem. Physiol. B, 136, 383-392.
[Khan 2000] Khan, A.R.; Nirasawa, S.; Kaneko, S.; Shimonishi, T.; Hyashi, K. Characterization of a solvent resistant and thermostable aminopeptidase from the hyperthermophilic bacterium, Aquifex aeolicus (2000), Enzyme Microb. Technol., 27, 83-88.
[Gu 2000] Gu, Y.Q.; Walling, L.L. Specificity of the wound-induced leucine aminopeptidase (LAP-A) of tomato. Activity on dipeptide and tripeptide substrates (2000), Eur. J. Biochem., 267, 1178-1187.
[Gu 2002] Gu, Y.Q.; Walling, L.L. Identification of residues critical for activity of the wound-induced leucine aminopeptidase (LAP-A) of tomato (2002), Eur. J. Biochem., 269, 1630-1640.
[Hattori 2000] Hattori, A.; Kitatani, K.; Matsumoto, H.; Miyazawa, S.; Rogi, T.; Tsuruoka, N.; Mizutani, S.; Natori, Y.; Tsujimoto, M. Characterization of recombinant human adipocyte-derived leucine aminopeptidase expressed in chinese hamster ovary cells (2000), J. Biochem., 128, 755-762.
[Morty 2002] Morty, R.E.; Morehead, J. Cloning and characterization of a leucyl aminopeptidase from three pathogenic Leishmania species (2002), J. Biol. Chem., 29, 26057-26065.
[Karadzic 2002] Karadzic, I.; Izrael, L.; Gojgic-Cvijovic, G.; Vujcic, Z. Leucine aminopeptidase from Streptomyces hygroscopicus is controlled by a low molecular weight inhibitor (2002), J. Biosci. Bioeng., 94, 309-314.
[Grembecka 2003] Grembecka, J.; Mucha, A.; Cierpicki, T.; Kafarski, P. The most potent organophosphorus inhibitors of leucine aminopeptidase. Structure-based design, chemistry, and activity (2003), J. Med. Chem., 46, 2641-2655.
[Van den Tweel 1993] Van den Tweel, W.J.J.; van Dooren, T.J.G.M.; de Jonge, P.H.; Kaptein, B.; Duchateau, A.L.L.; Kamphuis, J. Ochrobacterium anthropi NCIMB 40321: a new biocatalyst with broad-spectrum L-specific amidase activity (1993), Appl. Microbiol. Biotechnol., 39, 296-300.
[Arima 2000] Arima, K.; Uchikoba, T.; Shimada, M.; Yonezawa, H.; Kaneda, M. Purification and some properties of an aminopeptidase from the seeds of Cannabis sativa (2000), Biosci. Biotechnol. Biochem., 64, 1055-1057.
[Dopido 2004] Dopido, R.; Rodriguez, C.; Gomez, T.; Acosta, N.G.; Diaz, M. Isolation and characterization of enterocytes along the intestinal tract of the gilthead seabream (Sparus aurata L.) (2004), Comp. Biochem. Physiol. A, 139, 21-31.
[Walling 2004] Walling, L.L. Leucyl aminopeptidase (plant) (2004), Handbook of Proteolytic Enzymes (2nd Edition), 1, 901-905.
[McCarthy 2004] McCarthy, E.; Stack, C.; Donnelly, S.M.; Doyle, S.; Mann, V.H.; Brindley, P.J.; Stewart, M.; Day, T.A.; Maule, A.G.; Dalton, J.P. Leucine aminopeptidase of the human blood flukes, Schistosoma mansoni and Schistosoma japonicum (2004), Int. J. Parasitol., 34, 703-714.
[Fricke 1993] Fricke, B.; Aurich, H. Periplasmic aminopeptidases in Acinetobacter calcoaceticus and Pseudomonas aeruginosa (1993), J. Basic Microbiol., 33, 291-299.
[Cahan 2001] Cahan, R.; Axelrad, I.; Safrin, M.; Ohmann, D.E.; Kessler, E. A secreted aminopeptidase of Pseudomonas aeruginosa (2001), J. Biol. Chem., 276, 43645-43652.
[Gardiner 2006] Gardiner, D.L.; Trenholme, K.R.; Skinner-Adams, T.S.; Stack, C.M.; Dalton, J.P. Overexpression of leucyl aminopeptidase in Plasmodium falciparum parasites. Target for the antimalarial activity of bestatin (2006), J. Biol. Chem., 281, 1741-1745.
[Fruci 2006] Fruci, D.; Ferracuti, S.; Limongi, M.Z.; Cunsolo, V.; Giorda, E.; Fraioli, R.; Sibilio, L.; Carroll, O.; Hattori, A.; Van Endert, P.M.; Giacomini, P. Expression of endoplasmic reticulum aminopeptidases in EBV-B cell lines from healthy donors and in leukemia/lymphoma, carcinoma, and melanoma cell lines (2006), J. Immunol., 176, 4869-4879.
[Millership 2002] Millership, J.J.; Chappell, C.; Okhuysen, P.C.; Snowden, K.F. Characterization of aminopeptidase activity from three species of microsporidia: Encephalitozoon cuniculi, Encephalitozoon hellem, and Vittaforma corneae (2002), J. Parasitol., 88, 843-848.
[Nampoothiri 2005] Nampoothiri, K.M.; Nagy, V.; Kovacs, K.; Szakacs, G.; Pandey, A. L-Leucine aminopeptidase production by filamentous Aspergillus fungi (2005), Lett. Appl. Microbiol., 41, 498-504.
[Ochanda 2000] Ochanda, J.O.; Oduor, E.A.C.; Galun, R.; Imbuga, M.O.; Mumcuoglu, K.Y. Partial purification of the aminopeptidase from the midgut of the human body louse, Pediculus humanus humanus (2000), Physiol. Entomol., 25, 242-246.
[Ogiwara 2005] Ogiwara, N.; Amano, T.; Satoh, M.; Shioi, Y. Leucine aminopeptidase from etiolated barley seedlings: characterization and partial purification of isoforms (2005), Plant Sci., 168, 575-581.
[Pokharel 2008] Pokharel, D.R.; Rathaur, S. Purification and characterization of a leucine aminopeptidase from the bovine filarial parasite Setaria cervi (2008), Acta Trop., 106, 1-8.
[Kvale 2007] Kvale, A.; Mangor-Jensen, A.; Moren, M.; Espe, M.; Hamre, K. Development and characterisation of some intestinal enzymes in Atlantic cod (Gadus morhua L.) and Atlantic halibut (Hippoglossus hippoglossus L.) larvae (2007), Aquaculture, 264, 457-468.
[Bozic 2008] Bozic, N.; Ivanovic, J.; Nenadovic, V.; Bergstroem, J.; Larsson, T.; Vujcic, Z. Purification and properties of major midgut leucyl aminopeptidase of Morimus funereus (Coleoptera, Cerambycidae) larvae (2008), Comp. Biochem. Physiol. B, 149, 454-462.
[Herrera-Camacho 2007] Herrera-Camacho, I.; Rosas-Murrieta, N.H.; Rojo-Dominguez, A.; Millan, L.; Reyes-Leyva, J.; Santos-Lopez, G.; Suarez-Rendueles, P. Biochemical characterization and structural prediction of a novel cytosolic leucyl aminopeptidase of the M17 family from Schizosaccharomyces pombe (2007), FEBS J., 274, 6228-6240.
[Parra 2007] Parra, A.M.; Rosas, A.; Lazo, J.P.; Viana, M.T. Partial characterization of the digestive enzymes of Pacific bluefin tuna Thunnus orientalis under culture conditions (2007), Fish Physiol. Biochem., 33, 223-231.
[Hatta 2006] Hatta, T.; Kazama, K.; Miyoshi, T.; Umemiya, R.; Liao, M.; Inoue, N.; Xuan, X.; Tsuji, N.; Fujisaki, K. Identification and characterisation of a leucine aminopeptidase from the hard tick Haemaphysalis longicornis (2006), Int. J. Parasitol., 36, 1123-1132.
[Stack 2007] Stack, C.M.; Lowther, J.; Cunningham, E.; Donnelly, S.; Gardiner, D.L.; Trenholme, K.R.; Skinner-Adams, T.S.; Teuscher, F.; Grembecka, J.; Mucha, A.; Kafarski, P.; Lua, L.; Bell, A.; Dalton, J.P. Characterization of the Plasmodium falciparum M17 leucyl aminopeptidase. A protease involved in amino acid regulation with potential for antimalarial drug development (2007), J. Biol. Chem., 282, 2069-2080.
[Tholander 2007] Tholander, F.; Haeggstroem, J.Z. Assay for rapid analysis of the tri-peptidase activity of LTA4 hydrolase (2007), Proteins, 67, 1113-1118.
[Kawai 2009] Kawai, M.; Araragi, K.; Shimizu, Y.; Hara, Y. Identification of placental leucine aminopeptidase and triton-slowed aminopeptidase N in serum of pregnant women (2009), Clin. Chim. Acta, 400, 37-41.
[Chi 2008] Chi, M.C.; Ong, P.L.; Hsu, W.H.; Chen, Y.H.; Huang, H.B.; Lin, L.L. Role of the invariant Asn345 and Asn435 residues in a leucine aminopeptidase from Bacillus kaustophilus as evaluated by site-directed mutagenesis (2008), Int. J. Biol. Macromol., 43, 481-487.
[Wu 2008] Wu, G.P.; Cao, M.J.; Chen, Y.; Liu, B.X.; Su, W.J. Leucine aminopeptidase from red sea bream (Pagrus major) skeletal muscle: purification, characterization, cellular location, and tissue distribution (2008), J. Agric. Food Chem., 56, 9653-9660.
[Song 2008] Song, S.M.; Park, J.H.; Kim, J.; Kim, S.I.; Hong, Y.C.; Kong, H.H.; Chung, D.I. Identification and characterization of Paragonimus westermani leucine aminopeptidase (2008), Parasitol. Int., 57, 334-341.
[Lutfullah 2009] Lutfullah, G.; Azhar, N.; Amin, F.; Khan, Z.; Azim, M.K.; Shouqat, K.; Noor, S.; Ali, R. Structural bioinformatics of Vibrio cholerae aminopeptidase A (PepA) monomer (2009), Protein Pept. Lett., 16, 36-45.
[Huang 2009] Huang, H.; Tanaka, H.; Hammock, B.D.; Morisseau, C. Novel and highly sensitive fluorescent assay for leucine aminopeptidases (2009), Anal. Biochem., 391, 11-16.
[Maric 2009] Maric, S.; Donnelly, S.M.; Robinson, M.W.; Skinner-Adams, T.; Trenholme, K.R.; Gardiner, D.L.; Dalton, J.P.; Stack, C.M.; Lowther, J. The M17 leucine aminopeptidase of the malaria parasite Plasmodium falciparum: importance of active site metal ions in the binding of substrates and inhibitors (2009), Biochemistry, 48, 5435-5439.
[Vujcic 2010] Vujcic, Z.; Loncar, N.; Dojnov, B.; Milovanovic, A.; Vujcic, M.; Bozic, N. Characterisation of leucyl aminopeptidase from Solanum tuberosum tuber (2010), Food Chem., 121, 418-423.
[Laslo 2009] Laslo, A.C.; Ganea, E.; Obinger, C. Refolding of hexameric porcine leucine aminopeptidase using a cationic detergent and dextrin-10 as artificial chaperones (2009), J. Biotechnol., 140, 162-168.
[Jia 2010] Jia, H.; Nishikawa, Y.; Luo, Y.; Yamagishi, J.; Sugimoto, C.; Xuan, X. Characterization of a leucine aminopeptidase from Toxoplasma gondii (2010), Mol. Biochem. Parasitol., 170, 1-6.
[Lee 2010] Lee, J.Y.; Song, S.M.; Seok, J.W.; Jha, B.K.; Han, E.T.; Song, H.O.; Yu, H.S.; Hong, Y.; Kong, H.H.; Chung, D.I. M17 leucine aminopeptidase of the human malaria parasite Plasmodium vivax (2010), Mol. Biochem. Parasitol., 170, 45-48.
[Jia 2009] Jia, H.; Terkawi, M.A.; Aboge, G.O.; Goo, Y.K.; Luo, Y.; Li, Y.; Yamagishi, J.; Nishikawa, Y.; Igarashi, I.; Sugimoto, C.; Fujisaki, K.; Xuan, X. Characterization of a leucine aminopeptidase of Babesia gibsoni (2009), Parasitology, 136, 945-952.
[Cadavid-Restrepo 2011] Cadavid-Restrepo, G.; Gastardelo, T.; Faudry, E.; De Almeida, H.; Bastos, I.; Negreiros, R.; Lima, M.; Assump?ß?£o, T.; Almeida, K.; Ragno, M.; Ebel, C.; Ribeiro, B.; Felix, C.; Santana, J. The major leucyl aminopeptidase of Trypanosoma cruzi (LAPTc) assembles into a homohexamer and belongs to the M17 family of metallopeptidases (2011), BMC Biochem., 12, 46.
[Matsushita-Morita 2011] Matsushita-Morita, M.; Tada, S.; Suzuki, S.; Hattori, R.; Marui, J.; Furukawa, I.; Yamagata, Y.; Amano, H.; Ishida, H.; Takeuchi, M.; Kashiwagi, Y.; Kusumoto, K. Overexpression and characterization of an extracellular leucine aminopeptidase from Aspergillus oryzae (2011), Curr. Microbiol., 62, 557-564.
[Ye 2011] Ye, X.; Ng, T. Purification and characterisation of a leucine aminopeptidase from Lactococcus lactis subsp. lactis cultured in skim milk (2011), Int. Dairy J., 21, 501-503.
[Georgiadou 2010] Georgiadou, D.; Hearn, A.; Evnouchidou, I.; Chroni, A.; Leondiadis, L.; York, I.A.; Rock, K.L.; Stratikos, E. Placental leucine aminopeptidase efficiently generates mature antigenic peptides in vitro but in patterns distinct from endoplasmic reticulum aminopeptidase 1 (2010), J. Immunol., 185, 1584-1592.
[Waditee-Sirisattha 2011] Waditee-Sirisattha, R.; Shibato, J.; Rakwal, R.; Sirisattha, S.; Hattori, A.; Nakano, T.; Takabe, T.; Tsujimoto, M. The Arabidopsis aminopeptidase LAP2 regulates plant growth, leaf longevity and stress response (2011), New Phytol., 191, 958-969.
[Kang 2011] Kang, J.; Ju, H.; Sohn, W.; Na, B. Molecular cloning and characterization of a M17 leucine aminopeptidase of Cryptosporidium parvum (2011), Parasitology, 138, 682-690.
[Chen 2011] Chen, S.; Cao, M.; Su, W.; Wu, G. Purification and characterization of a novel leucine aminopeptidase from the earthworm Eisenia foetida (2011), Process Biochem., 46, 1641-1648.
[Maggioli 2011] Maggioli, G.; Acosta, D.; Silveira, F.; Rossi, S.; Giacaman, S.; Basika, T.; Gayo, V.; Rosadilla, D.; Roche, L.; Tort, J.; Carmona, C. The recombinant gut-associated M17 leucine aminopeptidase in combination with different adjuvants confers a high level of protection against Fasciola hepatica infection in sheep (2011), Vaccine, 29, 9057-9063.
[Dura 2005] Dura, M.A.; Receveur-Brechot, V.; Andrieu, J.P.; Ebel, C.; Schoehn, G.; Roussel, A.; Franzetti, B. Characterization of a TET-like aminopeptidase complex from the hyperthermophilic archaeon Pyrococcus horikoshii (2005), Biochemistry, 44, 3477-3486.
[Slutskaya 2012] Slutskaya, E.S.; Bezsudnova, E.Y.; Mardanov, A.V.; Gumerov, V.M.; Rakitina, T.V.; Popov, V.O.; Lipkin, V.M. Characterization of a novel M42 aminopeptidase from crenarchaeon Desulfurococcus kamchatkensis (2012), Dokl. Biochem. Biophys., 442, 30-32.
[Modak 2013] Modak, J.K.; Roujeinikova, A. Cloning, purification and preliminary crystallographic analysis of the Helicobacter pylori leucyl aminopeptidase-bestatin complex (2013), Acta Crystallogr. Sect. F, 69, 1011-1014.
[Liew 2013] Liew, S.M.; Tay, S.T.; Puthucheary, S.D. Enzymatic and molecular characterisation of leucine aminopeptidase of Burkholderia pseudomallei (2013), BMC Microbiol., 13, 110.
[Changklungmoa 2012] Changklungmoa, N.; Chaithirayanon, K.; Kueakhai, P.; Meemon, K.; Riengrojpitak, S.; Sobhon, P. Molecular cloning and characterization of leucine aminopeptidase from Fasciola gigantica (2012), Exp. Parasitol., 131, 283-291.
[Scranton 2012] Scranton, M.A.; Yee, A.; Park, S.Y.; Walling, L.L. Plant leucine aminopeptidases moonlight as molecular chaperones to alleviate stress-induced damage (2012), J. Biol. Chem., 287, 18408-18417.
[Hernandez-Moreno 2015] Hernandez-Moreno, A.; Perdomo-Abundez, F.; Perez-Medina Martinez, V.; Luna-Barcenas, G.; Villasenor-Ortega, F.; Perez, N.; Lopez-Morales, C.; Flores-Ortiz, L.; Medina-Rivero, E. Structural and functional characterization of a recombinant leucine aminopeptidase (2015), J. Mol. Catal. B, 113, 39-46.
[Kang 2012] Kang, J.; Ju, H.; Ju, J.; Sohn, W.; Kim, T.; Bahk, Y.; Hong, S.; Na, B. Comparative biochemical and functional properties of two leucine aminopeptidases of Clonorchis sinensis (2012), Mol. Biochem. Parasitol., 182, 17-26.
[Deng 2012] Deng, C.; Sun, J.; Li, X.; Wang, L.; Hu, X.; Wang, X.; Chen, W.; Lv, X.; Liang, C.; Li, W.; Huang, Y.; Li, R.; Wu, Z.; Yu, X.; Xu, J. Molecular identification and characterization of leucine aminopeptidase 2, an excretory-secretory product of Clonorchis sinensis (2012), Mol. Biol. Rep., 39, 9817-9826.
[Jarocki 2015] Jarocki, V.M.; Santos, J.; Tacchi, J.L.; Raymond, B.B.; Deutscher, A.T.; Jenkins, C.; Padula, M.P.; Djordjevic, S.P. MHJ_0461 is a multifunctional leucine aminopeptidase on the surface of Mycoplasma hyopneumoniae (2015), Open biology, 5, 140175.
[Changklungmoa 2013] Changklungmoa, N.; Kueakhai, P.; Riengrojpitak, S.; Chaithirayanon, K.; Chaichanasak, P.; Preyavichyapugdee, N.; Chantree, P.; Sansri, V.; Itagaki, T.; Sobhon, P. Immunization with recombinant leucine aminopeptidase showed protection against Fasciola gigantica in mice (2013), Parasitol. Res., 112, 3653-3659.
[Ratnayake 2003] Ratnayake, S.; Selvarkumar, P.; Hayashi, K. A putative proline iminopeptidase of Thermotoga maritima is a leucine aminopeptidase with lysine-p-nitroanilide hydrolyzing activity (2003), Enzyme Microb. Technol., 32, 414-421 .
[Huang 2015] Huang, W.Q.; Zhong, L.F.; Meng, Z.Z.; You, Z.J.; Li, J.Z.; Luo, X.C. The structure and enzyme characteristics of a recombinant leucine aminopeptidase rLap1 from Aspergillus sojae and its application in debittering (2015), Appl. Biochem. Biotechnol., 177, 190-206 .
[Park 2014] Park, H.; Shim, J.S.; Kim, B.S.; Jung, H.J.; Huh, T.L.; Kwon, H.J. Purpurin inhibits adipocyte-derived leucine aminopeptidase and angiogenesis in a zebrafish model (2014), Biochem. Biophys. Res. Commun., 450, 561-567 .
[Zhang 2018a] Zhang, H.; Wang, H.; Liu, R.; Wang, L.; Song, L. Cloning and characterization of a leucine aminopeptidase from Pseudoalteromonas telluritireducens DSM 16098, a strain isolated from hydrothermal vents fluid (2018), Deep-Sea Res. Part I: Oceanogr. Res. Pap., 138, 114-121 .
[Wu 2019] Wu, H.; Jiang, W.; Li, B.; Yang, H.; Zhao, X.; Zhang, H.; Wang, S.; Peng, L.; Wang, L.; Wang, X.; Dai, G.; Fang, C. A new method to evaluate the enzyme-suppressing activity of a leucine aminopeptidase 3 inhibitor (2019), Drug Discov. Ther., 13, 17-21 .
[Zhao 2018] Zhao, T.; Zhang, Y.; Wu, H.; Wang, D.; Chen, Y.; Zhu, M.-J.; Ma, L.Z. Extracellular aminopeptidase modulates biofilm development of Pseudomonas aeruginosa by affecting matrix exopolysaccharide and bacterial cell death (2018), Environ. Microbiol. Rep., 10, 583-593 .
[Nguyen Le Minh 2016] Nguyen Le Minh, P.; Nadal, M.; Charlier, D. The trigger enzyme PepA (aminopeptidase A) of Escherichia coli, a transcriptional repressor that generates positive supercoiling (2016), FEBS Lett., 590, 1816-1825 .
[Xi 2015] Xi, H.; Tian, Y.; Zhou, N.; Zhou, Z.; Shen, W. Characterization of an N-glycosylated Bacillus subtilis leucine aminopeptidase expressed in Pichia pastoris (2015), J. Basic Microbiol., 55, 236-246 .
[Maggioli 2018] Maggioli, G.; Rinaldi, G.; Giaudrone, I.; Berasain, P.; Tort, J.F.; Brindley, P.J.; Carmona, C. Expression, purification and characterization of two leucine aminopeptidases of the blood fluke, Schistosoma mansoni (2018), Mol. Biochem. Parasitol., 219, 17-23 .
[Laurinyecz 2019] Laurinyecz, B.; Vedelek, V.; Kovacs, A.L.; Szilasi, K.; Lipinszki, Z.; Slezak, C.; Darula, Z.; Juhasz, G.; Sinka, R. Sperm-leucylaminopeptidases are required for male fertility as structural components of mitochondrial paracrystalline material in Drosophila melanogaster sperm (2019), PLoS Genet., 15, e1007987 .
[Lee 2015] Lee, Y.R.; Na, B.K.; Moon, E.K.; Song, S.M.; Joo, S.Y.; Kong, H.H.; Goo, Y.K.; Chung, D.I.; Hong, Y. Essential role for an M17 leucine aminopeptidase in encystation of Acanthamoeba castellanii (2015), PLoS ONE, 10, e0129884 .
[Valencia 2014] Valencia, J.W.; de Sa, M.F.; Jimenez, A.V. Activity of leucine aminopeptidase of Telchin licus licus an important insect pest of sugarcane (2014), Protein Pept. Lett., 21, 535-541 .
[Shevchenko 2016] Shevchenko, K.; Dulov, S.; Andreeva, L.; Nagaev, I.; Shevchenko, V.; Radilov, A.; Myasoedov, N. Stability of His-Phe-Arg-Trp-Pro-Gly-Pro to leucine aminopeptidase, carboxypeptidase Y, and rat nasal mucus, blood, and plasma (2016), Russ. J. Bioorg. Chem., 42, 153-161 .